A biochemical reaction

Equation:
3-(Hydrohydroxyphosphoryl)pyruvate + Acetyl-CoA + H2O <=> 2-Phosphinomethylmalate + CoA

Compounds:
H2O (C00001, H2O)
CoA (C00010, C21H36N7O16P3S)
Acetyl-CoA (C00024, C23H38N7O17P3S)
3-(Hydrohydroxyphosphoryl)pyruvate (C06368, C3H5O5P)
2-Phosphinomethylmalate (C17947, C5H9O7P)

Substrate-product pairs:
CoA / Acetyl-CoA (RC00004)
3-(Hydrohydroxyphosphoryl)pyruvate / 2-Phosphinomethylmalate (RC00067)

Pathways:
Phosphonate and phosphinate metabolism (map00440)
Biosynthesis of secondary metabolites (map01110)

Name of this reaction: acetyl-CoA:phosphinopyruvate C-acetyltransferase (thioester-hydrolysing, carboxymethyl forming)
KEGG reaction R08870

Enzymes:
2-phosphinomethylmalate synthase (EC 2.3.3.18)

Orthologs:
2-phosphinomethylmalate synthase (pmmS, K12910)

Comment:
2-phosphinomethylmalic acid synthase
